Organism: Gloeothece citriformis (strain PCC 7424) (Cyanothece sp. (strain PCC 7424))

Member: Light-independent protochlorophyllide reductase subunit B, gene chlB (PCC7424_0359), UniProt B7KC04, EC 1.3.7.7
  chlorophyllide a + oxidized 2[4Fe-4S]-[ferredoxin] + 2 ADP + 2 phosphate = protochlorophyllide a + reduced 2[4Fe-4S]-[ferredoxin] + 2 ATP + 2 H2O [RHEA:28202]
  Cofactors: [4Fe-4S] cluster
  Evidence for the pathway: by sequence model

Pathway: chlorophyll biosynthesis (light-independent) (porphyrin-containing compound metabolism) in Gloeothece citriformis (strain PCC 7424) (Cyanothece sp. (strain PCC 7424)).
